ABC-type L-arabinose transporter
EC 7.5.2.12
Class: Translocases > Catalysing the translocation of carbohydrates and their derivatives > Linked to the hydrolysis of a nucleoside triphosphate
Systematic name: ATP phosphohydrolase (ABC-type, L-arabinose-importing)
Also called: L-arabinose transporting ATPase; L-arabinose ABC transporter; araFGH (gene names)

Reaction:
  ATP + H2O + L-arabinose-[arabinose-binding protein][side 1] = ADP + phosphate + L-arabinose[side 2] + [arabinose-binding protein][side 1]

Substrates:
  ATP; H2O; L-arabinose-[arabinose-binding protein][side 1]

Products:
  ADP; phosphate; L-arabinose[side 2]; [arabinose-binding protein][side 1]

Comment:
  ATP-binding cassette (ABC) type transporter, characterized by the presence of two similar ATP-binding domains/proteins and two integral membrane domains/proteins. A bacterial enzyme that interacts with an extracytoplasmic substrate binding protein and mediates the high-affinity uptake of L-arabinose.

Orthologs:
  L-arabinose transport system ATP-binding protein (araG, K10539): E. coli araG

History:
  EC 7.5.2.12 created 2019

References:
  Scripture JB et al. High-affinity L-arabinose transport operon. Nucleotide sequence and analysis of gene products. J Mol Biol 197:37-46 (1987) PMID:2445996
  Horazdovsky BF and Hogg RW. Genetic reconstitution of the high-affinity L-arabinose transport system. J Bacteriol 171:3053-9 (1989) PMID:2656640
